Curated chemical-gene interactions, Comparative Toxicogenomics Database
Organism: organism not stated

The compound results in decreased activity of protein:
- MAOA (PMID 22017497)

Compound: brofaromine (MeSH C038213)
